MNXR195558: HMR 1373

Reaction: Delta12-Prostaglandin J2 (MNXM1371998) = prostaglandin J2 (MNXM7704)
Mass and charge balanced.

The same reaction in each source database:
- BiGG HMR_1373 (HMR 1373): Prostaglandin J2 = Delta12-Prostaglandin J2
- BiGG RE3421M (RE3421): Delta12-Prostaglandin J2 = Prostaglandin J2
- BiGG RE3421R (RE3421): Delta12-Prostaglandin J2 = Prostaglandin J2
